Drug: Obecabtagene autoleucel (USAN/INN)
KEGG drug D13022
Also called: Aucatzyl (TN)

## Properties
  Type: Cellular therapy product

## Efficacy
  Antineoplastic, CAR-T cell

## Diseases
  B-cell precursor acute lymphoblastic leukemia

## Targets
  CD19

## Pathways of the targets
  PI3K-Akt signaling pathway (hsa04151)
  Hematopoietic cell lineage (hsa04640)
  B cell receptor signaling pathway (hsa04662)

## Classification
  Anatomical Therapeutic Chemical (ATC) classification > L ANTINEOPLASTIC AND IMMUNOMODULATING AGENTS > L01 ANTINEOPLASTIC AGENTS > L01X OTHER ANTINEOPLASTIC AGENTS > L01XL Antineoplastic cell and gene therapy > L01XL12 Obecabtagene autoleucel
  Target-based classification of drugs > Cell surface molecules and ligands > Other cell surface molecules > CD molecules > CD19
  New drug approvals in the USA [br08319.html] > Cellular and gene therapy products
  New drug approvals in Europe [br08329.html] > European public assessment reports (EPAR) authorised medicine
  New drug approvals in the USA, Europe and Japan [br08328.html] > Approval dates by FDA, EMA and PMDA

## Comment
  ATC code: L01XL12
  Product: D13022<US>

## Cross-references
  PubChem: 505120111
